a cis,cis-delta15,33-3-oxo-C52:2-[acp] (cpd28405) in ModelSEED biochemistry

formula C66H122N3O10PR2S, charge 0; SMILES *[NH2+][C@@H](COP(=O)([O-])OCC(C)(C)[C@@H](O)C(=O)NCCC(=O)NCCSC(=O)CC(=O)CCCCCCCCCCC/C=C\CCCCCCCCCCCCCCCC/C=C\CCCCCCCCCCCCCCCCCC)C(*)=O

Synonyms: cis-cis-D15-33-3-oxo-C52-2-ACPs

MetaCyc cis-cis-D15-33-3-oxo-C52-2-ACPs

Formed in:
- Malonyl-acyl-carrierprotein- + a cis,cis-delta13,31-C50:2-[acp] <=> CO2 + Holo-ACP-Synthases + a cis,cis-delta15,33-3-oxo-C52:2-[acp] (rxn26551, EC 2.3.1.179)
- Malonyl-acyl-carrierprotein- + a cis,cis-delta13,31-C50:2-[acp] <=> CO2 + ACP + a cis,cis-delta15,33-3-oxo-C52:2-[acp] (rxn40874)
Consumed in:
- NADPH + H+ + a cis,cis-delta15,33-3-oxo-C52:2-[acp] <=> NADP + a cis,cis-delta15,33-3-hydroxyC52:2-[acp] (rxn26552, EC 1.1.1.100)